Flaccidoxide-13-acetate-induced apoptotic pathway in bladder cancer cells
Flaccidoxide-13-Acetate-Induced Apoptosis in Human Bladder Cancer Cells is through Activation of p38/JNK, Mitochondrial Dysfunction, and Endoplasmic Reticulum Stress Regulated Pathway. Yu-Jen Wu, et al. Mar Drugs. 2019 May;17(5):287. PMC6562797, F6

Flaccidoxide-13-acetate-induced apoptotic pathway in bladder cancer cells. The anti-cancer effect of flaccidoxide-13-acetate is mediated by the induction of mitochondria dysfunction and ER stress signaling pathways, also involving initiation of the p38 and JNK pathways.

Candidate Homo sapiens genes, from OCR of the figure and alias matching: BAD, BAX, EIF2A, ATF4, H1-1
